Automatic matches of the figure's words to Homo sapiens gene names (unchecked): SIRT1, ULK1, MTOR
Automatic matches of the figure's words to Mus musculus gene names (unchecked): Sirt1, Acc, fa, Ulk1, Mtor

Caption: The role of AMPK pathway in healthy and diabetic periodontitis patients. AMPK has several downstream mechanisms. The balance between AMPK and mTOR in patients with T2DM and periodontitis is altered and directly influences in cellular response, increasing inflammatory response, mitogenesis and blockage of autophagy. Ang (1–7), angiotensin (1–7); AOX, antioxidants; SIRT1, sirtuins 1; GLUT4, glucose transporter type 4; ATGL, adipose triglyceride lipase; ACC, acetyl-CoA carboxylase; ULK1, unc-51 like autophagy activating kinase 1.
Paper: Diabetes Mellitus and Periodontitis Share Intracellular Disorders as the Main Meeting Point. Juliana Portes, et al. Cells. 2021 Sep;10(9):2411. PMC8467361, F2
Pathway figure: Diabetes Mellitus and Periodontitis Share Intracellular Disorders as the Main Meeting Point
